Category: Methemoglobinemia
Organism: Homo sapiens
Source: DisGeNet, disease

Members (4):
CYB5R3, CYP1A2, HBA2, HBB